thromboxane A2(1-) (Homo sapiens): relations recorded in Recon X
The pairs below are inferred automatically from reactions and complexes. Any citations are for those, not for the pair itself.

thromboxane A2(1-) is produced from prostaglandin H2(1-) [PMID 2491846, 7811713, 10903770].